# nitric-oxide:oxidized azurin oxidoreductase
KEGG reaction R00785

## Equation
Nitric oxide + H2O + Oxidized azurin <=> Nitrite + Reduced azurin + H+

## Compounds
H2O (C00001, H2O)
H+ (C00080, H)
Nitrite (C00088, HNO2)
Nitric oxide (C00533, NO)
Oxidized azurin (C05357)
Reduced azurin (C05358)

## Substrate-product pairs
Nitrite / Nitric oxide (RC00086)

## Pathways
Nitrogen metabolism (map00910)
Metabolic pathways (map01100)
Microbial metabolism in diverse environments (map01120)
Nitrogen cycle (map01310)

## Modules
Denitrification, nitrate => nitrogen (M00529)
Anammox, nitrite + ammonia => nitrogen (M00973)

## Enzymes
1.9.6.1 nitrate reductase (cytochrome) (EC 1.7.2.1)

## Orthologs
nitrite reductase (NO-forming) (nirK, K00368)
nitrite reductase (NO-forming) / hydroxylamine reductase (nirS, K15864)
